# Trevogrumab (USAN/INN)
KEGG drug D11242

Properties
* Formula: C6374H9884N1696O2018S46
* Exact mass: 143947.0091
* Mol weight: 144035.8232
* Type: Peptide Monoclonal antibody
* Sequence: (Heavy chain) EVQVLESGGD LVQPGGSLRL SCAASGFTFS AYAMTWVRQA PGKGLEWVSA ISGSGGSAYY ADSVKGRFTI SRDNSKNTVY LQMNSLRAED TAVYYCAKDG AWKMSGLDVW GQGTTVIVSS ASTKGPSVFP LAPCSRSTSE STAALGCLVK DYFPEPVTVS WNSGALTSGV HTFPAVLQSS GLYSLSSVVT VPSSSLGTKT YTCNVDHKPS NTKVDKRVES KYGPPCPPCP APEFLGGPSV FLFPPKPKDT LMISRTPEVT CVVVDVSQED PEVQFNWYVD GVEVHNAKTK PREEQFNSTY RVVSVLTVLH QDWLNGKEYK CKVSNKGLPS SIEKTISKAK GQPREPQVYT LPPSQEEMTK NQVSLTCLVK GFYPSDIAVE WESNGQPENN YKTTPPVLDS DGSFFLYSRL TVDKSRWQEG NVFSCSVMHE ALHNHYTQKS LSLSLGK (Light chain) DIQMTQSPAS LSASVGDRVT ITCRASQDIS DYLAWYQQKP GKIPRLLIYT TSTLQSGVPS RFRGSGSGTD FTLTISSLQP EDVATYYCQK YDSAPLTFGG GTKVEIKRTV AAPSVFIFPP SDEQLKSGTA SVVCLLNNFY PREAKVQWKV DNALQSGNSQ ESVTEQDSKD STYSLSSTLT LSKADYEKHK VYACEVTHQG LSSPVTKSFN RGEC (Disulfide bridge: H22-H96, H134-L214, H147-H203, H226-H'226, H229-H'229, H261-H321, H367-H425, H'22-H'96, H'134-L'214, H'147-H'203, H'261-H'321, H'367-H'425, L23-L88, L134-L194, L'23-L'88, L'134-L'194)

Efficacy
* Myostatin inhibitor

Targets
* MSTN

Pathways of the targets
* Cytokine-cytokine receptor interaction (hsa04060)

Classification
* Target-based classification of drugs > Cytokines and receptors > Cytokines > Transforming growth factors (RSTK-binding) > MSTN

Comment
* Treatment of muscle atrophy due to orthopedic disuse and sarcopenia

Cross-references
* CAS: 1429201-24-0
* PubChem: 384585220
